N-benzoyl-L-phenylalaninol (cpd38634) in ModelSEED biochemistry

formula C16H17NO2, charge 0; SMILES O=C(N[C@H](CO)Cc1ccccc1)c1ccccc1; InChIKey RFYNAVYPYXLVOM-HNNXBMFYSA-N

Synonyms: N-[(2S)-1-hydroxy-3-phenylpropan-2-yl]benzamide

ChEBI 145107

Formed in:
- 2 ATP + L-Phenylalanine + 3 H+ + Benzoate + 2 Donor-H2 <=> 2 PPi + 2 AMP + 2 Sulfur-Acceptors + N-benzoyl-L-phenylalaninol (rxn54667)
Consumed in:
- 2 ATP + L-Phenylalanine + Benzoate + N-benzoyl-L-phenylalaninol <=> 2 PPi + 2 AMP + H+ + asperphenamate (rxn55150)